Reaction: Rb+ <-> Rb+ (SABIO-RK)

Enterococcus faecalis: enzyme. Source: Inhibition of membrane transport in Streptococcus faecalis by uncouplers of oxidative phosphorylation and its relationship to proton conduction (PMID 4177737).
  Rb+ => Rb+; inhibited by Tetrachlorosalicylanilide; rate law Competitive inhibition; pH 7.2, 24 °C; Km(Rb+) 0.0008 M, Ki(Tetrachlorosalicylanilide) 1e-07 M
Oryza sativa: enzyme. Source: Inventory and functional characterization of the HAK potassium transporters of rice (PMID 12376644).
  Rb+ => Rb+; tissue root; rate law Michaelis-Menten; 28 °C; Km(Rb+) 1.1e-05 to 1.8e-05 M, Vmax 5.333e-08 mol s^-1 g^-1
Oryza sativa:
  Rb+ => Rb+; recombinant; pH 6; Km(Rb+) 0.112 M, Kd(Rb+) 0 to 0.0005 M, Kd(Rb+) 2e-05 M^2, Vmax 6.333e-08 mol s^-1 g^-1, Vmax 2.833e-07 mol s^-1 g^-1
  Rb+ => Rb+; rate law Michaelis-Menten; recombinant; 28 °C; Vmax 1.667e-07 mol s^-1 g^-1, Km(Rb+) 6e-06 ± 1e-06 M
  Rb+ => Rb+; rate law Inhibition; recombinant; 28 °C; Ki(Na+) 0.011 M